Drug: Vinpocetine (JAN/USAN/INN)
KEGG drug D01371

## Properties
- Formula: C22H26N2O2
- Exact mass: 350.1994
- Mol weight: 350.45

## Efficacy
- Antiparkinsonian, Dementia therapeutic agent, Neuroprotectant

## Classification
- Anatomical Therapeutic Chemical (ATC) classification > N NERVOUS SYSTEM > N06 PSYCHOANALEPTICS > N06B PSYCHOSTIMULANTS, AGENTS USED FOR ADHD AND NOOTROPICS > N06BX Other psychostimulants and nootropics > N06BX18 Vinpocetine

## Comment
- Vinca alkaloid
- Treatment of Parkinson's disease and Alzheimer's disease
- ATC code: N06BX18

## Cross-references
- CAS: 42971-09-5
- PubChem: 7848434
- ChEBI: 32297
- PDB-CCD: T7F[PDBj]
- LigandBox: D01371
- NIKKAJI: J3.510F
